EC 3.2.1.20: alpha-glucosidase (BRENDA) (part 3 of 27)
Reaction: Hydrolysis of terminal, non-reducing (1->4)-linked alpha-D-glucose residues with release of D-glucose

Reaction and mechanism:
- maltotetraose + 3 H2O = 4 alpha-D-glucose (Val216 determines the substrate specificity of the yeast enzyme, active site structure modelling); Saccharomyces cerevisiae [Yamamoto 2004]
- maltotetraose + 3 H2O = 4 alpha-D-glucose (ping-pong mechanism); Vitis vinifera [Peruffo 1978]
- maltotetraose + 3 H2O = 4 alpha-D-glucose (residues Asp198, Glu265, and Asp327 are involved in catalysis, His100 and His326 are involved in substrate binding); Thermus caldophilus [Nashiru 2001]
- maltotetraose + 3 H2O = 4 alpha-D-glucose (substrate recognition and catalytic mechanism, active site structure, residues R400, D87, W284, M321, F327 are involved in formation of the +1 subsite in the GH31 alpha-glucosidase substrate binding); Saccharolobus solfataricus [Ernst 2006]
- maltotetraose + 3 H2O = 4 alpha-D-glucose (the enzyme has both exo-alpha-1,4-glucosidase and oligo-alpha-1,6-glucosidase activities); Bacillus thermoamyloliquefaciens [Kashiwabara 2000]
- maltotetraose + 3 H2O = 4 alpha-D-glucose (the enzyme prefers short substrates, e.g. maltose and maltotriose, to longer substrates, and hydrolyzes alpha-1,4-glucosidic linkages, but also acts on alpha-1,2-, alpha-1,3-, and alpha-1,6-glucosidic linkages, the catalytic site contains three subsites with different affinities); Schizosaccharomyces pombe [Okuyama 2005]

Natural substrates and products:
- a severe form of enzyme deficiency causes the infantile Pompe disease; Homo sapiens [Zhang 2006]
- alpha-glucosidase C may be involved in glycogen metabolism; Rattus norvegicus [Lavrenova 1994]
- alpha-glucosidases play important roles in the digestion of carbohydrates and biosynthesis of viral envelope glycoproteins; Saccharomyces cerevisiae, Geobacillus stearothermophilus [Ma 2008]
- biotransformation of starch using the alpha-transglucosidase-producing Geobacillus stearothermophilus U2; Geobacillus stearothermophilus, Geobacillus stearothermophilus U2 [Chen 2018]
- enzymic digestion profile determination for camel small intestine, overview; Camelus dromedarius [Mohamed 2007]
- expression is subject to both maltose induction and carbon catabolite repression. Induction of enzyme expression also occurs when starch, amylose, or glycogen are present in the growth medium; Bacillus subtilis [Schoenert 1999]
- glycogen storage disease is caused by lysosomal acid alpha-glucosidase deficiency; Homo sapiens [Bijvoet 1998]
- induced by maltose but repressed by alpha-D-glucose and fructose; Escherichia coli [Olusanya 1986]
- induced during growth on maltose and starch; Thermomonospora curvata [Janda 1997]
- maltose is required for induction. The enzyme may play a role in the breakdown of internal storage polysaccharides containing alpha-1,4 and alpha-1,6 bonds; Bacillus subtilis [Schönert 1998]
- optimal enzyme production reaches a maximum after 24 h growth; Bacillus sp. (in: Bacteria) [Kelly 1983]
- phylogenetic analysis; Solanum tuberosum [Taylor 2001]
- pompe disease, glycosidosis type II, is an autosomal recessive lysosomal storage disease that results from a deficiency of acid alpha-glucosidase. Patients with this disorder are unable to break down lysosomal glycogen, which consequently accumulates in the lysosome; Homo sapiens [Fuller 1995]
- synthesis of riboflavin alpha-glucoside is catalyzed by the transglucosylation activity; Mucor javanicus [Yamasaki 1973a]
- the enzyme catalyzes the final step in the metabolism of carbohydrates, such as starch, to glucose for cell utilization, the oligosaccharide transport system shows high affinity for trehalose and maltose; Pyrococcus furiosus [Chang 2001]
- the enzyme has a function in endogenous metabolism of alpha-glucans provided extracellularly as carbon source; Bacillus amyloliquefaciens [Urlaub 1978]
- the enzyme has a role in the general carbohydrate metabolism, and in glycoprotein processing; Entamoeba histolytica, Entamoeba histolytica HM1:IMSS [Bravo-Torres 2003]
- the enzyme might be mainly responsible for the predominant formation of glucose in starch hydrolysis of the germinating beet endosperm; Beta vulgaris [Suzuki 1985b]
- the enzyme prefers partially degraded starch substrate from germinating millet seeds; Panicum miliaceum [Yamasaki 2005]
- the formation of maltase and alpha-glucosidase is induced by trehalose, sucrose or lactose in the growth medium; Bacillus amyloliquefaciens [Fogarty 1985]
- the neutral alpha-glucosidase is involved in epididymal maturation, which is different in well-fed and undernourished mice, overview; Mus musculus [Martini 2007]
- the organism does not possess alpha-amylase activity; Mortierella alliacea, Mortierella alliacea YN-15 [Tanaka 2002]
- transcription reaches a maximum 48 h after the start of germination; Hordeum vulgare [Frandsen 2000]
- 1,4-alpha-D-glucooligosaccharide + H2O -> alpha-D-glucose (short glucose oligomers, substrate derived from starch by alpha-amylase activity, the enzyme is important in mucosal alpha-glucogenesis, MGAM primes and mucosal sucrase-isomaltase activity sustains and constrains prandial alpha-glucogenesis from starch oligomers, regulation mechanism, overview); Homo sapiens [Quezada-Calvillo 2007b]
- 1,4-alpha-D-glucooligosaccharide + H2O -> alpha-D-glucose (the four isozymes digest all linear starch oligosaccharides to glucose); Mus musculus [Quezada-Calvillo 2007a]
- 4-nitrophenyl D-glucopyranoside + H2O -> 4-nitrophenol + alpha-glucopyranose; Saccharomyces cerevisiae [Luo 2016]
- alpha-1,4-glucan + H2O -> alpha-D-glucose; Panicum miliaceum [Yamasaki 2005]
- amylopectin + H2O -> alpha-D-glucose (in starch, preferred substrate); Panicum miliaceum [Yamasaki 2005]
- glycogen + H2O -> D-glucose + ?; Homo sapiens [Schneider 2016]
- malto-oligosaccharides + H2O -> alpha-D-glucose; Bacillus thuringiensis serovar kurstaki, Bacillus thuringiensis serovar kurstaki HD-1, Panicum miliaceum [Rowe 2004, Yamasaki 2005]
- maltodextrin + H2O -> alpha-D-glucose; Phaffia rhodozyma [Marin 2006]
- maltoheptaose + 6 H2O -> 7 alpha-D-glucose; Panicum miliaceum, Phaffia rhodozyma [Yamasaki 2005, Marin 2006]
- maltooligosaccharides + H2O -> alpha-D-glucose; Geobacillus stearothermophilus, Geobacillus stearothermophilus ATCC 12016 [Tsujimoto 2007]
- maltose + H2O -> 2 alpha-D-glucose; Schizosaccharomyces pombe [Okuyama 2005]
- maltose + H2O -> 2 D-glucose; Pyrococcus furiosus, Homo sapiens, Hordeum vulgare [Chang 2001, Jones 2011, Stanley 2011]
- maltose + H2O -> alpha-D-glucose + D-glucose; Bacillus thuringiensis serovar kurstaki, Bacillus thuringiensis serovar kurstaki HD-1, Saccharomyces cerevisiae, Aspergillus niger, Aspergillus niger GN-3, Geobacillus thermodenitrificans, Geobacillus thermodenitrificans HRO10, Saccharolobus solfataricus, Panicum miliaceum, Hordeum vulgare, Phaffia rhodozyma, Rattus norvegicus, Geobacillus stearothermophilus, Geobacillus stearothermophilus ATCC 12016, Mus musculus, Geobacillus stearothermophilus U2 [Rowe 2004, Yamamoto 2004, Ogawa 2006, Ezeji 2006, Ernst 2006, Yamasaki 2005, Naested 2006, Marin 2006, Tanabe 2007, Hari Babu 2008, Rolfsmeier 1998, Tsujimoto 2007, Quezada-Calvillo 2007a, Chen 2018]
- maltose + H2O -> alpha-D-glucose + D-glucose (probable physiological role of the enzyme in the utilization of exogenous glycoproteins and/or in the turnover of the organisms own glycoproteins, overview); Picrophilus torridus [Angelov 2006]
- maltose + H2O -> alpha-D-glucose + D-glucose (the enzyme is involved in maltose and starch metabolism); Sulfolobus acidocaldarius [Choi 2013]
- maltotriose + 2 H2O -> 3 alpha-D-glucose; Phaffia rhodozyma [Marin 2006]
- nigerose + H2O -> 2 alpha-D-glucose (alpha-1,3-linkage, exists as abnormal linkage in starch); Panicum miliaceum [Yamasaki 2005]
- RS toxin + H2O -> ? (specific for the host-specific Rhizoctonia solani toxin, purified from Rhizoctonia solani-inoculated rice sheath, inactivation of the toxin and inhibition of the fungal mycelial growth); Trichoderma viride, Trichoderma viride TvMNT7 [Shanmugam 2001]
- soluble starch + H2O -> alpha-D-glucose (the enzyme hydrolyzes alpha-1,4-glycosidic bonds, exo-acting enzyme); Phaffia rhodozyma [Marin 2006]
- starch + H2O -> ?; Geobacillus stearothermophilus, Geobacillus stearothermophilus U2 [Chen 2018]
- starch + H2O -> alpha-D-glucose (one of the two enzymes responsible for catalyzing the last glucose-releasing step in starch digestion); Homo sapiens [Sim 2008]
- starch + H2O -> alpha-D-glucose + ?; Geobacillus stearothermophilus, Geobacillus stearothermophilus U2 [Chen 2018]

Substrates and products:
- 451 thermophilic bacilli are isolated and 67 isolates with a high amylase activity are selected to determine the alpha-glucosidase production capacities. alpha-Glucosidase production capacities of the isolates vary within the range from 77.18 to 0.001 U/g; Geobacillus sp. [Coleri 2009]
- absolute anomeric specificity for alpha-glycosidic linkages; Saccharomyces pastorianus [Needleman 1978]
- alpha-glucosidase C releases alpha-D-glucose from glycogen as well as from low molecular weight artificial and natural substrates. alpha-glucosidase AB does not utilize alpha-1,4 linked glucose substrates larger than a disaccharide; Homo sapiens [Martiniuk 1981]
- an essential cysteine residue is present at the active site. Members of GH4 employ a unique catalytic mechanism for cleavage of the glycosidic bond. GH4 single or double-displacement mechanism; Erwinia rhapontici, Erwinia rhapontici DSM 448 [Hall 2009]
- cellobiose, alpha,beta-trehalose, beta,beta-trehalose, alpha,alpha-trehalose, gentiobiose, melibiose, melizitose, trehalose-6-phosphate and raffinose are no substrates; Thermus thermophilus HB8, Thermus thermophilus HB27, Thermus thermophilus HB27 HB27 / ATCC BAA-163 / DSM 7039 [Alarico 2008]
- cellobiose, beta,beta-trehalose, gentiobiose, melibiose, melizitose, trehalose-6-phosphate and raffinose are no substrates for Thermus thermophilus; Thermus thermophilus HB27, Thermus thermophilus HB27 HB27 / ATCC BAA-163 / DSM 7039 [Alarico 2008]
- development and evaluation of an assay method for enzyme detection in dried blood spot specimen from patients with infantile Pompe disease, overview; Homo sapiens [Zhang 2006]
- dextran, pullulan, ethyl-alpha-D-glucoside, sucrose, and trehalose are poor substrates; Mortierella alliacea, Mortierella alliacea YN-15 [Tanaka 2002]
- enzyme additionally catalyses transglucosylation of vanillyl alcohol, EC 2.4.1. The reaction is very efficient with selectivity factor 149 and occurs by a ping-pong mechanism with inhibition by glucose acceptor. At low concentration of vanillyl alcohol, one additional transglucosylation product, alpha-isomaltoside of vanillyl alcohol, is detected, indicating that vanillyl alcohol glucoside is a product of the first transglucosylation reaction and a substrate for second. The rate of isomaltoside synthesis is two orders of magnitude smaller than glucoside synthesis; Saccharomyces cerevisiae [Dimitrijevic 2012]
- enzyme exhibits transglucosidase activity; Solanum tuberosum [Killilea 1978]
- enzyme has alpha-1,6-glucosidase activity and alpha-1,4-glucosidase activity; Tetrahymena pyriformis, Tetrahymena pyriformis W [Banno 1985]
- enzyme very slowly hydrolyzes starch, dextrins (degree of polymerization 2-7) and 4-nitrophenyl-alpha-D-glucopyranoside and does not hydrolyze sucrose; Thermoascus aurantiacus, Thermoascus aurantiacus 179-5 [Carvalho 2006]
- exclusively hydrolyzes alpha-1,4-glycosidic linkages of oligosaccharides in an exo-type manner, with highest catalytic efficiency toward maltotriose. The enzyme also displays transglycosylation activity, converting maltose to isomaltose, panose, maltotriose, isomaltotriose, etc.; Sulfurisphaera tokodaii, Sulfurisphaera tokodaii 7 [Park 2013]
- immobilized recombinant alpha-glucosidase catalyzes maltose into isomaltooligosaccharides (IMOs) by its transglucosylation activity. The synthesis of IMOs is conducted using maltose as the substrate; Aspergillus niger [Wang 2017a]
- maltase shows no transglucosylation activity, alpha-glucosidase shows transglucosidase activity with isomaltose or maltotriose; Bacillus licheniformis [Kelly 1986]
- maltooligosachharides of four or more units of polymerization are slowly hydrolyzed; Apis mellifera [Nishimoto 2001]
- no activity in hydrolysis with starch, panose, pullulan, amylopectin, amylose, isomaltose, and saccharose, the enzyme also performs transglycosylation reactions with different donors and a variety of acceptors, product determinations, the activity with alpha-1,4-glycosidic linkages is higher compared to alpha-1,6-glycosidic likanges, substrate specificity, overview; Aplysia fasciata [Andreotti 2006]
- no activity of wild-type and recombinant enzyme with 4-nitrophenyl 4-deoxy-alpha-D-glucopyranoside and 4-nitrophenyl 6-deoxy-alpha-D-glucopyranoside; Aspergillus niger, Aspergillus niger GN-3 [Ogawa 2006]
- no activity toward isomaltose, nigerose or soluble starch; Apis cerana japonica [Wongchawalit 2006]
- no activity towards cellobiose, starch and glycogen; Sulfolobus acidocaldarius, Sulfolobus acidocaldarius DSM 639 [Choi 2013]
- no activity with 4-nitrophenyl alpha-D-xylopyranoside; Haloquadratum walsbyi, Haloquadratum walsbyi DSM 16854 [Cuebas-Irizarry 2017]
- no activity with cellobiose; Entamoeba histolytica, Entamoeba histolytica HM1:IMSS [Bravo-Torres 2004]
- no activity with cellobiose, laminaribiose, trehalose, strach, pullulan, lactose, maltose, leucrose, and gentibiose; Thermus caldophilus, Thermus caldophilus GK24 [Nashiru 2001]
- no activity with isomaltose, Val216 decides the enzyme's substrate specificity; Saccharomyces cerevisiae [Yamamoto 2004]
- no activity with starch and amylose; Saccharolobus solfataricus, Saccharolobus solfataricus MT-4 / DSM 5833 [Martino 2001]
- no activity with sucrose and trehalose, poor activity with isomaltose; Bacillus thuringiensis serovar kurstaki, Bacillus thuringiensis serovar kurstaki HD-1 [Rowe 2004]
- no activity with trehalose, kojibiose, and cellobiose; Entamoeba histolytica, Entamoeba histolytica HM1:IMSS [Bravo-Torres 2003]
- no activity with xyloglucan oligosaccharides, 4-nitrophenyl alpha-D-xylopyranoside, and gelatinised potato starch; Solanum tuberosum [Taylor 2001]
- no substrate: isomaltose; Saccharomyces cerevisiae [Dimitrijevic 2012]
- poor activity with sucrose, dextrine, lactose, and no activity with xylose; Camelus dromedarius [Mohamed 2007]
- strain HRO10 alpha-amylase and alpha-glucosidase show an excellent synergistic action and do not reveal any transglycosylation catalyzed reaction by the alpha-glucosidase; Geobacillus thermodenitrificans, Geobacillus thermodenitrificans HRO10 [Ezeji 2006]
- structural analyses of two arbutin transglucosylation products of the transglucosylation reaction with arbutin and maltose indicates that the glucose unit of maltose was transferred to the C-3 and C-6 position in the glucose moiety of arbutin; Thermoplasma acidophilum [Seo 2011]
- structure of the N-terminal catalytic subunit and the active site, and basis of inhibition and substrate specificity, overview, the catalytic subunit shows higher affinity for longer maltose oligosaccharides; Homo sapiens [Sim 2008]
- substrate aglycon specificity profiling, overview; Beta vulgaris, Rattus norvegicus, Saccharomyces cerevisiae, Geobacillus stearothermophilus, Aspergillus niger, Apis mellifera, Oryza sativa, Zea mays subsp. mays [Hakamata 2005]
- substrate specificity, bulky substitutents on the aglycon side are no hindrance for hydrolysis of the glycosidic bond, no activity with cyclic maltooligosaccharides, such as alpha-, beta-, or gamma-cyclodextrin; Thermotoga maritima [Raasch 2000]
- substrate specificity, no activity of either isozyme with amylose and glycogen, no activity of isozyme 1 with amylopectin, starch, trehalose, panose, and lactose are a poor substrates for both isozymes, amylopectin is a poor substrate for isozyme 2; Trichomonas vaginalis [Ter Kuile 2000]
- substrate specificity, no activity with sucrose, 4-nitrophenyl alpha-D-glucopyranoside, aryl alpha-glucoside, or isomalto-oligosaccharides, overview; Phaffia rhodozyma [Marin 2006]
- substrate specificity, overview; Saccharolobus solfataricus, Homo sapiens [Ernst 2006, Quezada-Calvillo 2007b]
- substrate specificity, overview, no activity with trehalose, the enzyme exhibits transglycosylation activity producing trehalose and maltooligosaccharides from 5% maltose, at early stages of the transglycosylation reaction trehalose is the predominant product, while at later stages maltooligosaccharides are also accumulated; Thermochaetoides thermophila [Giannesi 2006]
- substrate specificity, overview, the enzyme is also active with sucrose and turanose; Apis cerana japonica [Wongchawalit 2006]
- sucrose is a poor or no substrate, no activity with starch; Pyrococcus furiosus [Chang 2001]
- synthesis of panose or isomaltose by transglycosylation as a function of the glucosyl acceptor, panose is the main transglycosylation product after 8 h of incubation, whereas isomaltose is predominant after 24 h. Isomaltose also becomes predominant at shorter times if a mixture of maltose and glucose is used instead of maltose; Aspergillus niger [Casa-Villegas 2017]
- the alpha-glucosidase (EC 3.2.1.20) from Bacillus pseudofirmus strain 703 also shows oligo-alpha-1,6-glucosidase activity (EC 3.2.1.10), having both exo-alpha-1,4-glucosidase and oligo-l,6-glucosidase activities, but it shows no transglycosylation activity. The enzyme exhibits high activity against amylopectin from maize and soluble starch, but no activity against amylose from potato, pullulan, carboxymethylcellulose, and beachwood xylan. Amy112 hydrolyzes alpha-1,6-glucosidic linkages less effective than alpha-1,4-glucosidic linkages. Hydrolysates of amylopectin from maize, maltose, and maltotriose are mainly glucose; Alkalihalophilus pseudofirmus, Alkalihalophilus pseudofirmus 703 [Wang 2017b]
- the enzyme also shows high transglycosylation activity, it transfers glucosyl groups from maltose to produce maltotriose selectively; Ferroplasma acidiphilum, Ferroplasma acidiphilum DSM 12658 [Ferrer 2005]
- the enzyme has high transglucosylation activity synthesizing oligosaccharides containing alpha-1,3- and alpha-1,2-linkages, overview, 4-nitrophenyl alpha-D-glucopyranoside and isomaltose are poor substrates, no activity with trehalose, sucrose, dextran, cellobiose, pullulan, inullin, and cyclodextrin; Purpureocillium lilacinum, Purpureocillium lilacinum HKS-124 [Kobayashi 2003]
- the enzyme hydrolyzes polymer substrate more rapidly than maltose, substrate specificity, activity with insoluble substrates, overview; Panicum miliaceum [Yamasaki 2005]
- the enzyme is a specific oligo-1,4-1,6-alpha-glucosidase; Bacillus subtilis [Schönert 1998]
- the enzyme is able to hydrolyze alpha-1,2, alpha-1,3, alpha-1,4, and alpha-1,6 glycosidic O-linkages and liberates alpha-D-glucose from the non-reducing end of substrates; Bifidobacterium longum subsp. Longum, Bifidobacterium longum subsp. Longum JCM1217 [Kim 2017]

References:
[Schönert 1998] Schönert, S.; Buder, T.; Dahl, M.K. Identification and enzymatic characterization of the maltose-inducible alpha-glucosidase MalL (sucrase-isomaltase-maltase) of Bacillus subtilis (1998), J. Bacteriol., 180, 2574-2578.
[Olusanya 1986] Olusanya, O.; Olutiola, P.O. Characterization of maltase from enteropathogenic Escherichia coli (1986), FEMS Microbiol. Lett., 36, 239-244.
[Kelly 1986] Kelly, C.T.; Giblin, M.; Fogarty, W.M. Resolution, purification, characterization of two extracellular glucohydrolases, alpha-glucosidase and maltase, of Bacillus licheniformis (1986), Can. J. Microbiol., 32, 342-347.
[Fogarty 1985] Fogarty, W.M.; Kelly, C.T.; Kadam, S.K. Separation and characterization of an alpha-glucosidase and maltase from Bacillus amyloliquefaciens (1985), Can. J. Microbiol., 31, 670-674.
[Suzuki 1985b] Suzuki, Y.; Uchida, K. An alpha-glucosidase from endosperm of germinating edible beet seeds (1985), Agric. Biol. Chem., 49, 863-865.
[Banno 1985] Banno, Y.; Nozawa, Y. Purification and characterization of lysosomal alpha-glucosidase secreted by eukaryote Tetrahymena (1985), J. Biochem., 97, 409-418.
[Kelly 1983] Kelly, C.T.; O'Reilly, F.; Fogarty, W.M. Extracellular alpha-glucosidase of an alkalophilic microorganism, Bacillus sp. ATCC 21591 (1983), FEMS Microbiol. Lett., 20, 55-59.
[Killilea 1978] Killilea, S.D.; Clancy, M.J. Properties of potato alpha-glucosidase (1978), Phytochemistry, 17, 1429-1431.
[Peruffo 1978] Peruffo, A.D.B.; Renosto, F.; Pallavicini, C. alpha-Glucosidase from grape berries: partial purification and characterization (1978), Planta, 142, 195-201.
[Needleman 1978] Needleman, R.B.; Federoff, H.J.; Eccleshall, T.R.; Buchferer, B.; Marmur, J. Purification and characterization of an alpha-glucosidase from Saccharomyces carlsbergensis (1978), Biochemistry, 17, 4657-4661.
[Urlaub 1978] Urlaub, H.; Woeber, G. alpha-Glucosidase, a membrane-bound enzyme of alpha-glucan metabolism in Bacillus amyloliquefaciens. Purification and partial characterization (1978), Biochim. Biophys. Acta, 522, 161-173.
[Yamasaki 1973a] Yamasaki, Y.; Miyake, T.; Suzuki, Y. Purification and crystallization of alpha-glucosidase from Mucor javanicus (1973), Agric. Biol. Chem., 37, 131-137.
[Martiniuk 1981] Martiniuk, F.; Hirschhorn, R. Characterization of neutral isozymes of human alpha-glucosidase: differences in substrate specificity, molecular weight and electrophoretic mobility (1981), Biochim. Biophys. Acta, 658, 248-261.
[Lavrenova 1994] Lavrenova, T.P.; Presnova, V.N. Rat liver neutral alpha-glucosidase: isolation and characterization (1994), Biochem. Mol. Biol. Int., 32, 671-679.
[Fuller 1995] Fuller, M.; van der Ploeg, A.; Reuser, A.J.J.; Anson, D.S.; Hopwood, J.J. Isolation and characterisation of a recombinant, precursor form of lysosomal acid alpha-glucosidase (1995), Eur. J. Biochem., 234, 903-909.
[Frandsen 2000] Frandsen, T.P.; Lok, F.; Mirgorodskaya, E.; Roepstorff, P.; Svensson, B. Purification, enzymatic characterization, and nucleotide sequence of a high-isoelectric-point alpha-glucosidase from barley malt (2000), Plant Physiol., 123, 275-286.
[Bijvoet 1998] Bijvoet, A.G.A.; Kroos, M.A.; Pieper, F.R.; van der Vliet, M.; de Boer, H.; van der Ploeg, A.T.; Verbeet, M.P.; Reuser, A.J.J. Recombinant human acid alpha-glucosidase: high level production in mouse milk, biochemical characteristics, correction of enzyme deficiency in GSDII KO mice (1998), Hum. Mol. Genet., 7, 1815-1824.
[Schoenert 1999] Schoenert, S.; Buder, T.; Dahl, M.K. Properties of maltose-inducible alpha-glucosidase MalL (sucrase-isomaltase-maltase) in Bacillus subtilis: evidence for its contribution to maltodextrin utilization (1999), Res. Microbiol., 150, 167-177.
[Janda 1997] Janda, L.; Pavelka, T.; Tichy, P.; Spizek, J.; Petricek, M. Production and properties of alpha-glucosidase from the thermotolerant bacterium Thermomonospora curvata (1997), J. Appl. Microbiol., 83, 470-476.
[Bravo-Torres 2003] Bravo-Torres, J.C.; Calvo-Mendez, C.; Flores-Carreon, A.; Lopez-Romero, E. Purification and biochemical characterization of a soluble alpha-glucosidase from the parasite Entamoeba histolytica (2003), Antonie van Leeuwenhoek, 84, 169-178.
[Kashiwabara 2000] Kashiwabara, S.I.; Azuma, S.; Tsuduki, M.; Suzuki, Y. The primary structure of the subunit in Bacillus thermoamyloliquefaciens KP1071 molecular weight 540,000 homohexameric alpha-glucosidase II belonging to the glycosyl hydrolase family 31 (2000), Biosci. Biotechnol. Biochem., 64, 1379-1393.
[Nishimoto 2001] Nishimoto, M.; Kubota, M.; Tsuji, M.; Mori, H.; Kimura, A.; Matsui, H.; Chiba, S. Purification and substrate specificity of honeybee, Apis mellifera L., alpha-glucosidase III (2001), Biosci. Biotechnol. Biochem., 65, 1610-1616.
[Tanaka 2002] Tanaka, Y.; Aki, T.; Hidaka, Y.; Furuya, Y.; Kawamoto, S.; Shigeta, S.; Ono, K.; Suzuki, O. Purification and characterization of a novel fungal alpha-glucosidase from Mortierella alliacea with high starch-hydrolytic activity (2002), Biosci. Biotechnol. Biochem., 66, 2415-2423.
[Kobayashi 2003] Kobayashi, I.; Tokuda, M.; Hashimoto, H.; Konda, T.; Nakano, H.; Kitahata, S. Purification and characterization of a new type of alpha-glucosidase from Paecilomyces lilacinus that has transglucosylation activity to produce alpha-1,3- and alpha-1,2-linked oligosaccharides (2003), Biosci. Biotechnol. Biochem., 67, 29-35.
[Raasch 2000] Raasch, C.; Streit, W.; Schanzer, J.; Bibel, M.; Gosslar, U.; Liebl, W. Thermotoga maritima AglA, an extremely thermostable NAD+-, Mn2+-, and thiol-dependent alpha-glucosidase (2000), Extremophiles, 4, 189-200.
[Bravo-Torres 2004] Bravo-Torres, J.C.; Villagomez-Castro, J.C.; Calvo-Mendez, C.; Flores-Carreon, A.; Lopez-Romero, E. Purification and biochemical characterisation of a membrane-bound alpha-glucosidase from the parasite Entamoeba histolytica (2004), Int. J. Parasitol., 34, 455-462.
[Shanmugam 2001] Shanmugam, V.; Sriram, S.; Babu, S.; Nandakumar, R.; Raguchander, T.; Balasubramanian, P.; Samiyappan, R. Purification and characterization of an extracellular alpha-glucosidase protein from Trichoderma viride which degrades a phytotoxin associated with sheath blight disease in rice (2001), J. Appl. Microbiol., 90, 320-329.
[Nashiru 2001] Nashiru, O.; Koh, S.; Lee, S.Y.; Lee, D.S. Novel alpha-glucosidase from extreme thermophile Thermus caldophilus GK24 (2001), J. Biochem. Mol. Biol., 34, 347-354.
[Ter Kuile 2000] Ter Kuile, B.H.; Hrdy, I.; Sanchez, L.B.; Muller, M. Purification and specificity of two alpha-glucosidase isoforms of the parasitic protist Trichomonas vaginalis (2000), J. Eukaryot. Microbiol., 47, 440-442.
[Martino 2001] Martino, A.; Schiraldi, C.; Fusco, S.; Di Lernia, I.; Costabile, T.; Pellicano, T.; Marotta, M.; Generoso, M.; van der Oost, J.; Sensen, C.W.; Charlebois, R.L.; Moracci, M.; Rossi, M.; De Rosa, M. Properties of the recombinant alpha-glucosidase from Sulfolobus solfataricus in relation to starch processing (2001), J. Mol. Catal. B, 11, 787-794.
[Chang 2001] Chang, S.T.; Parker, K.N.; Bauer, M.W.; Kelly, R.M. alpha-Glucosidase from Pyrococcus furiosus (2001), Methods Enzymol., 330, 260-269.
[Taylor 2001] Taylor, M.A.; Ross, H.A.; McRae, D.; Wright, F.; Viola, R.; Davies, H.V. Copy-DNA cloning and characterisation of a potato alpha-glucosidase: expression in Escherichia coli and effects of down-regulation in transgenic potato (2001), Planta, 213, 258-264.
[Okuyama 2005] Okuyama, M.; Tanimoto, Y.; Ito, T.; Anzai, A.; Mori, H.; Kimura, A.; Matsui, H.; Chiba, S. Purification and characterization of the hyper-glycosylated extracellular alpha-glucosidase from Schizosaccharomyces pombe (2005), Enzyme Microb. Technol., 37, 472-480.
[Rowe 2004] Rowe, G.E.; Margaritis, A. Enzyme kinetic properties of alpha-1,4-glucosidase in Bacillus thuringiensis (2004), Biochem. Eng. J., 17, 121-128.
[Hakamata 2005] Hakamata, W.; Muroi, M.; Kadokura, K.; Nishio, T.; Oku, T.; Kimura, A.; Chiba, S.; Takatsuki, A. Aglycon specificity profiling of alpha-glucosidases using synthetic probes (2005), Bioorg. Med. Chem. Lett., 15, 1489-1492.
[Yamamoto 2004] Yamamoto, K.; Nakayama, A.; Yamamoto, Y.; Tabata, S. Val216 decides the substrate specificity of alpha-glucosidase in Saccharomyces cerevisiae (2004), Eur. J. Biochem., 271, 3414-3420.
[Ogawa 2006] Ogawa, M.; Nishio, T.; Minoura, K.; Uozumi, T.; Wada, M.; Hashimoto, N.; Kawachi, R.; Oku, T. Recombinant alpha-glucosidase from Aspergillus niger. Overexpression by Emericella nidulans, purification and characterization (2006), J. Appl. Glycosci., 53, 13-16.
[Andreotti 2006] Andreotti, G.; Giordano, A.; Tramice, A.; Mollo, E.; Trincone, A. Hydrolyses and transglycosylations performed by purified alpha-D-glucosidase of the marine mollusc Aplysia fasciata (2006), J. Biotechnol., 122, 274-284.
[Ezeji 2006] Ezeji, T.C.; Bahl, H. Purification, characterization, and synergistic action of phytate-resistant alpha-amylase and alpha-glucosidase from Geobacillus thermodenitrificans HRO10 (2006), J. Biotechnol., 125, 27-38.
[Ernst 2006] Ernst, H.A.; Lo Leggio, L.; Willemoes, M.; Leonard, G.; Blum, P.; Larsen, S. Structure of the Sulfolobus solfataricus alpha-glucosidase: implications for domain conservation and substrate recognition in GH31 (2006), J. Mol. Biol., 358, 1106-1124.
[Yamasaki 2005] Yamasaki, Y.; Fujimoto, M.; Kariya, J.; Konno, H. Purification and characterization of an alpha-glucosidase from germinating millet seeds (2005), Phytochemistry, 66, 851-857.
[Naested 2006] Naested, H.; Kramhoft, B.; Lok, F.; Bojsen, K.; Yu, S.; Svensson, B. Production of enzymatically active recombinant full-length barley high pI alpha-glucosidase of glycoside family 31 by high cell-density fermentation of Pichia pastoris and affinity purification (2006), Protein Expr. Purif., 46, 56-63.
[Marin 2006] Marin, D.; Linde, D.; Lobato, M.F. Purification and biochemical characterization of an alpha-glucosidase from Xanthophyllomyces dendrorhous (2006), Yeast, 23, 117-125.
[Tanabe 2007] Tanabe, G.; Yoshikai, K.; Hatanaka, T.; Yamamoto, M.; Shao, Y.; Minematsu, T.; Muraoka, O.; Wang, T.; Matsuda, H.; Yoshikawa, M. Biological evaluation of de-O-sulfonated analogs of salacinol, the role of sulfate anion in the side chain on the alpha-glucosidase inhibitory activity (2007), Bioorg. Med. Chem., 15, 3926-3937.
[Hari Babu 2008] Hari Babu, T.; Rama Subba Rao, V.; Tiwari, A.K.; Suresh Babu, K.; Srinivas, P.V.; Ali, A.Z.; Madhusudana Rao, J. Synthesis and biological evaluation of novel 8-aminomethylated oroxylin A analogues as alpha-glucosidase inhibitors (2008), Bioorg. Med. Chem. Lett., 18, 1659-1662.
[Wongchawalit 2006] Wongchawalit, J.; Yamamoto, T.; Nakai, H.; Kim, Y.M.; Sato, N.; Nishimoto, M.; Okuyama, M.; Mori, H.; Saji, O.; Chanchao, C.; Wongsiri, S.; Surarit, R.; Svasti, J.; Chiba, S.; Kimura, A. Purification and characterization of alpha-glucosidase I from Japanese honeybee (Apis cerana japonica) and molecular cloning of its cDNA (2006), Biosci. Biotechnol. Biochem., 70, 2889-2898.
[Mohamed 2007] Mohamed, S.A.; Fahmy, A.S.; Salah, H.A. Disaccharidase activities in camel small intestine: Biochemical investigations of maltase-glucoamylase activity (2007), Comp. Biochem. Physiol. B, 146B, 124-130.
[Zhang 2006] Zhang, H.; Kallwass, H.; Young, S.P.; Carr, C.; Dai, J.; Kishnani, P.S.; Millington, D.S.; Keutzer, J.; Chen, Y.T.; Bali, D. Comparison of maltose and acarbose as inhibitors of maltase-glucoamylase activity in assaying acid alpha-glucosidase activity in dried blood spots for the diagnosis of infantile Pompe disease (2006), Genet. Med., 8, 302-306.
[Rolfsmeier 1998] Rolfsmeier, M.; Haseltine, C.; Bini, E.; Clark, A.; Blum, P. Molecular characterization of the alpha-glucosidase gene (malA) from the hyperthermophilic archaeon Sulfolobus solfataricus (1998), J. Bacteriol., 180, 1287-1295.
[Angelov 2006] Angelov, A.; Putyrski, M.; Liebl, W. Molecular and biochemical characterization of alpha-glucosidase and alpha-mannosidase and their clustered genes from the thermoacidophilic archaeon Picrophilus torridus (2006), J. Bacteriol., 188, 7123-7131.
[Tsujimoto 2007] Tsujimoto, Y.; Tanaka, H.; Takemura, R.; Yokogawa, T.; Shimonaka, A.; Matsui, H.; Kashiwabara, S.; Watanabe, K.; Suzuki, Y. Molecular determinants of substrate recognition in thermostable alpha-glucosidases belonging to glycoside hydrolase family 13 (2007), J. Biochem., 142, 87-93.
[Sim 2008] Sim, L.; Quezada-Calvillo, R.; Sterchi, E.E.; Nichols, B.L.; Rose, D.R. Human intestinal maltase-glucoamylase: crystal structure of the N-terminal catalytic subunit and basis of inhibition and substrate specificity (2008), J. Mol. Biol., 375, 782-792.
[Quezada-Calvillo 2007a] Quezada-Calvillo, R.; Robayo-Torres, C.C.; Opekun, A.R.; Sen, P.; Ao, Z.; Hamaker, B.R.; Quaroni, A.; Brayer, G.D.; Wattler, S.; Nehls, M.C.; Sterchi, E.E.; Nichols, B.L. Contribution of mucosal maltase-glucoamylase activities to mouse small intestinal starch alpha-glucogenesis (2007), J. Nutr., 137, 1725-1733.
[Quezada-Calvillo 2007b] Quezada-Calvillo, R.; Robayo-Torres, C.C.; Ao, Z.; Hamaker, B.R.; Quaroni, A.; Brayer, G.D.; Sterchi, E.E.; Baker, S.S.; Nichols, B.L. Luminal substrate 'brake' on mucosal maltase-glucoamylase activity regulates total rate of starch digestion to glucose (2007), J. Pediatr. Gastroenterol. Nutr., 45, 32-43.
[Giannesi 2006] Giannesi, G.C.; Polizeli, M.de L.; Terenzi, H.F.; Jorge, J.A. A novel alpha-glucosidase from Chaetomium thermophilum var. coprophilum that converts maltose into trehalose: Purification and partial characterisation of the enzyme (2006), Process Biochem., 41, 1729-1735.
[Martini 2007] Martini, A.C.; Molina, R.I.; Vincenti, L.M.; Santillan, M.E.; Stutz, G.; Ruiz, R.D.; Fiol de Cuneo, M. Neutral alpha-glucosidase activity in mouse: a marker of epididymal function? (2007), Reprod. Fertil. Dev., 19, 563-568.
[Alarico 2008] Alarico, S.; da Costa, M.S.; Empadinhas, N. Molecular and physiological role of the trehalose-hydrolyzing alpha-glucosidase from Thermus thermophilus HB27 (2008), J. Bacteriol., 190, 2298-2305.
[Ma 2008] Ma, C.M.; Hattori, M.; Daneshtalab, M.; Wang, L. Chlorogenic acid derivatives with alkyl chains of different lengths and orientations: potent alpha-glucosidase inhibitors (2008), J. Med. Chem., 51, 6188-6194.
[Coleri 2009] Coleri, A.; Cokmus, C.; Ozcan, B.; Akkoc, N.; Akcelik, M. Isolation of alpha-glucosidase-producing thermophilic bacilli from hot springs of Turkey (2009), Mikrobiologiia, 78, 68-78.
[Hall 2009] Hall, B.G.; Pikis, A.; Thompson, J. Evolution and biochemistry of family 4 glycosidases: implications for assigning enzyme function in sequence annotations (2009), Mol. Biol. Evol., 26, 2487-2497.
[Jones 2011] Jones, K.; Sim, L.; Mohan, S.; Kumarasamy, J.; Liu, H.; Avery, S.; Naim, H.Y.; Quezada-Calvillo, R.; Nichols, B.L.; Pinto, B.M.; Rose, D.R. Mapping the intestinal alpha-glucogenic enzyme specificities of starch digesting maltase-glucoamylase and sucrase-isomaltase (2011), Bioorg. Med. Chem., 19, 3929-3934.
[Stanley 2011] Stanley, D.; Rejzek, M.; Naested, H.; Smedley, M.; Otero, S.; Fahy, B.; Thorpe, F.; Nash, R.J.; Harwood, W.; Svensson, B.; Denyer, K.; Field, R.A.; Smith, A.M. The role of alpha-glucosidase in germinating barley grains (2011), Plant Physiol., 155, 932-943.
[Park 2013] Park, J.E.; Park, S.H.; Woo, J.Y.; Hwang, H.S.; Cha, J.; Lee, H. Enzymatic properties of a thermostable alpha-glucosidase from acidothermophilic crenarchaeon Sulfolobus tokodaii strain 7 (2013), J. Microbiol. Biotechnol., 23, 56-63.
[Choi 2013] Choi, K.H.; Hwang, S.; Cha, J. Identification and characterization of MalA in the maltose/maltodextrin operon of Sulfolobus acidocaldarius DSM639 (2013), J. Bacteriol., 195, 1789-1799.
[Ferrer 2005] Ferrer, M.; Golyshina, O.V.; Plou, F.J.; Timmis, K.N.; Golyshin, P.N. A novel alpha-glucosidase from the acidophilic archaeon Ferroplasma acidiphilum strain Y with high transglycosylation activity and an unusual catalytic nucleophile (2005), Biochem. J., 391, 269-276.
[Dimitrijevic 2012] Dimitrijevic, A.; Velickovic, D.; Milosavic, N.; Bezbradica, D. Specificity of maltase to maltose in three different directions of reaction: hydrolytic, vanillyl alcohol glucoside and vanillyl alcohol isomaltoside synthesis (2012), Biotechnol. Prog., 28, 1450-1456.
[Carvalho 2006] Carvalho, A.F.; Goncalves, A.Z.; da Silva, R.; Gomes, E. A specific short dextrin-hydrolyzing extracellular glucosidase from the thermophilic fungus Thermoascus aurantiacus 179-5 (2006), J. Microbiol., 44, 276-283 .
[Seo 2011] Seo, S.; Choi, K.; Hwang, S.; Kim, J.; Park, C.; Rho, J.; Cha, J. Characterization of the catalytic and kinetic properties of a thermostable Thermoplasma acidophilum alpha-glucosidase and its transglucosylation reaction with arbutin (2011), J. Mol. Catal. B, 72, 305-312 .
[Casa-Villegas 2017] Casa-Villegas, M.; Marin-Navarro, J.; Polaina, J. Synthesis of isomaltooligosaccharides by Saccharomyces cerevisiae cells expressing Aspergillus niger alpha-glucosidase (2017), ACS omega, 2, 8062-8068 .
[Wang 2017a] Wang, J.; Li, W.; Niu, D.; Singh, S.; Lu, F.; Liu, X. Improved synthesis of isomaltooligosaccharides using immobilized alpha-glucosidase in organic-aqueous media (2017), Food Sci. Biotechnol., 26, 731-738 .
[Wang 2017b] Wang, S.; Wang, Q.; Zhou, Y.; Lu, Z.; Zhang, G.; Ma, Y. A new GH13 alpha-glucosidase from alkaliphilic Bacillus pseudofirmus 703 with both exo-alpha-1, 4-glucosidase and oligo-1, 6-glucosidase activities toward amylopectin (2017), Int. J. Biol. Macromol., 101, 973-982 .
[Kim 2017] Kim, N.R.; Jeong, D.W.; Ko, D.S.; Shim, J.H. Characterization of novel thermophilic alpha-glucosidase from Bifidobacterium longum (2017), Int. J. Biol. Macromol., 99, 594-599 .
[Schneider 2016] Schneider, J.L.; Balu-Iyer, S.V. Phosphatidylserine converts immunogenic recombinant human acid alpha-glucosidase to a tolerogenic form in a mouse model of Pompe disease (2016), J. Pharm. Sci., 105, 3097-3104 .
[Cuebas-Irizarry 2017] Cuebas-Irizarry, M.F.; Irizarry-Caro, R.A.; Lopez-Morales, C.; Badillo-Rivera, K.M.; Rodriguez-Minguela, C.M.; Montalvo-Rodriguez, R. Cloning and molecular characterization of an alpha-glucosidase (MalH) from the halophilic archaeon Haloquadratum walsbyi (2017), Life, 7, E46 .
[Chen 2018] Chen, P.; Xu, R.; Wang, J.; Wu, Z.; Yan, L.; Zhao, W.; Liu, Y.; Ma, W.; Shi, X.; Li, H. Starch biotransformation into isomaltooligosaccharides using thermostable alpha-glucosidase from Geobacillus stearothermophilus (2018), PeerJ, 6, e5086 .
[Luo 2016] Luo, T.; Lee, J.; Lue, Z.R.; Mu, H.; Yue, L.M.; Park, Y.D.; Ye, Z.M. Effect of cadmium ion on alpha-glucosidase An inhibition kinetics and molecular dynamics simulation integration study (2016), Protein J., 35, 218-224 .